One subsystem of iIS312_Amastigote, a genome-scale metabolic model of Trypanosoma cruzi Dm28c: 10 reactions and 5 genes.

1. Glutathionylspermidine synthetase, EC 6.3.1.8, 6.3.1.9
   ATP C10H12N5O13P3 + Reduced glutathione + Spermidine <=> ADP C10H12N5O10P2 + Glutathionylspermidine + H+ + Phosphate  (cytosol)
   Genes: TCDM_08300
   Rhea 21272, 21273; KEGG R01917; MetaNetX MNXR100438

2. Trypanothione synthetase
   ATP C10H12N5O13P3 + Reduced glutathione + Glutathionylspermidine <=> ADP C10H12N5O10P2 + Phosphate + Reduced trypanothione  (cytosol)
   Genes: TCDM_02914 or TCDM_08339

3. Tryparedoxin peroxidase
   Hydrogen peroxide + Reduced trypanothione => 2 H2O + Oxidized trypanothione  (cytosol)
   Genes: TCDM_10705 Closed in the default model.

4. Acyldihydroxyacetonephosphate reductase (L. major)
   0.01 Glycerone phosphate L major + H+ + Nicotinamide adenine dinucleotide phosphate - reduced => 0.01 1 Acyl sn glycerol 3 phosphate L major + Nicotinamide adenine dinucleotide phosphate  (peroxisome/glyoxysome)

5. Mannan synthesis
   GDP D mannose => GDP + H+ + Mannan  (cytosol)

6. HCO3 equilibration reaction, EC 4.2.1.1
   CO2 + H2O <=> H+ + Bicarbonate  (mitochondria)
   Genes: TCDM_04595
   Rhea 10749, 10748; KEGG R10092, R00132; MetaNetX MNXR100482

7. Nh4 Dissociation
   Ammonium <=> H+ + Ammonia  (peroxisome/glyoxysome)

8. Ammomnium proton dissociation
   H+ + Ammonia <=> Ammonium  (cytosol)
   MetaNetX MNXR101948

9. Tryparedoxin peroxidase
   Hydrogen peroxide + Reduced trypanothione => 2 H2O + Oxidized trypanothione  (peroxisome/glyoxysome)
   Genes: TCDM_10705 Closed in the default model.

10. Tryparedoxin peroxidase
   Hydrogen peroxide + Reduced trypanothione => 2 H2O + Oxidized trypanothione  (mitochondria)
   Genes: TCDM_10705 Closed in the default model.

Genes: TCDM_02914, TCDM_08339, TCDM_08300, TCDM_04595, TCDM_10705

Subsystem: *Other